Glycerol degradation via glycerol kinase pathway in Shewanella loihica (strain ATCC BAA-1088 / PV-4)

Class: Polyol metabolism

Sub-pathway: sn-glycerol 3-phosphate from glycerol
Step 1 of 1: Glycerol kinase, gene glpK (Shew_3466), UniProt A3QIN4, EC 2.7.1.30
  glycerol + ATP = sn-glycerol 3-phosphate + ADP + H(+) [RHEA:21644]
  Regulation: Inhibited by fructose 1,6-bisphosphate (FBP).
  Evidence for the pathway: by sequence model
